Predicted interactions among proteins encoded by genes expressed differentially in late proestrus
Impact of Proestrus on Gene Expression in the Medial Preoptic Area of Mice. Csaba Vastagh, et al. Front Cell Neurosci. 2017;11:183. PMC5495965, F2

Predicted interactions among proteins encoded by genes expressed differentially in late proestrus. Network visualization of the differentially expressed proteins was achieved by STRING v10 (http://string-db.org). The clusters of neuropeptides/neuropeptide receptors coupled to G proteins (1), solute carrier proteins involved in synaptic vesicle cycle (2) gonadal steroid hormone signaling pathway (3) are prominent.

Possible Homo sapiens genes, matched automatically to the figure's text: GRIA4, ABAT, SLC18A2, SLC32A1, EPHA3, SLC17A6, PGR, NR4A2, TH, ESR1, AR, TAC1, KISS1, CNR1, CCK, GAL, ADORA2A, AVPR1A, UCP2, NTS, GHSR, OPRM1, SORT1
